Gpbp1 (MGI:MGI:1920524)
Organism: Mus musculus
Type: Gene Ontology causal activity model

Annotated activities:
- Gpbp1 has DNA binding [direct assay: PMID 14612417]
- Gpbp1 has DNA-binding transcription factor activity [direct assay: PMID 14612417]
- Gpbp1 acts causally upstream of or within positive regulation of transcription by RNA polymerase II [direct assay: PMID 14612417]
- Gpbp1 has protein binding; input Crebbp [physical interaction: PMID 14612417]
- Gpbp1 has protein binding; input Tbp [physical interaction: PMID 14612417]
- Gpbp1 has protein binding; input Polr2a [physical interaction: PMID 14612417]
- Gpbp1 has protein binding; input Gtf2f2 [physical interaction: PMID 14612417]
- Gpbp1 has protein binding; input Gtf2b [physical interaction: PMID 14612417]
Other statements:
- Gpbp1 (located in nucleus) [direct assay: PMID 14612417]